Evolution of mirrregulation
Co-option of a coordinate system defined by the EGFr and Dpp pathways in the evolution of a morphological novelty. Barbara MI Vreede, et al. EvoDevo. 2013;4:7-7. PMC3621409, Figure 5

A proposal for the evolution of mirrregulation in D. melanogaster. (A) Two separate input modules regulate mirr expression: the green module uses only the input of the EGFr pathway via Cic, whereas the orange module requires both EGFr and Dpp input. (B) The two regulatory modules drive different expression levels of mirr. pip repression requires only low levels of mirr, which are provided through the green module, whereas the br(L) enhancer is activated only when mirr levels are sufficiently high, which is achieved through the orange module. (C) A proposal for the evolution of two regulatory modules, using two enhancers. A single enhancer (mirLo) is responsive to EGFr signaling only, and is sufficient to provide the low level of mirr expression required to repress pip as part of an ancestral signaling cassette. A second enhancer (mirHi) has evolved in Drosophila, which now drives mirr expression in response to both EGFr and Dpp signaling, in high levels that are sufficient for the activation of the br(L) enhancer.

Candidate Drosophila melanogaster genes, from OCR of the figure and alias matching: dpp, Egfr, cic, mirr, grk, tkv, ras
